# Lyssavirus glycoprotein
KEGG ortholog K24589
Symbol: G

## Pathways
  Virion - Ebolavirus, Lyssavirus and Morbillivirus (map03265)

## Functional classification
  KEGG Orthology (KO) > Brite Hierarchies > Viral protein families > Viral proteins
  KEGG Orthology (KO) > Brite Hierarchies > Viral protein families > Viral fusion proteins
  Viral proteins > -ssRNA viruses > Lyssavirus
  Viral fusion proteins > Class III fusion proteins > Rhabdoviridae
  Virus entry [br03220.html] > Viral entry protein - human receptor protein interactions

## References
  Tordo N et al. Walking along the rabies genome: is the large G-L intergenic region a remnant gene? Proc Natl Acad Sci U S A 83:3914-8 (1986) PMID:3459163
  Buthelezi SG et al. The Lyssavirus glycoprotein: A key to cross-immunity. Virology 498:250-256 (2016) doi:10.1016/j.virol.2016.08.034
